MNXR109549: nitrosobenzene:NADP+ oxidoreductase

Reaction: H(+) + nitrobenzene + NADPH = NADP(+) + nitrosobenzene + H2O
Mass and charge balanced.
EC numbers: 1.7.1.-; 1.7.1.16 (nitrobenzene nitroreductase)

The same reaction in each source database:
- KEGG R05401 (nitrosobenzene:NADP+ oxidoreductase): Nitrobenzene + NADPH + H+ <=> Nitrosobenzene + NADP+ + H2O
- MetaCyc RXN-18436: nitrosobenzene + NADP+ + H2O <= nitrobenzene + NADPH + H+
- Rhea 52892: nitrosobenzene + NADP(+) + H2O = nitrobenzene + NADPH + H(+)
- ModelSEED rxn03701 (nitrosobenzene:NADP+ oxidoreductase; R05401): NADPH + H+ + Nitrobenzol = H2O + NADP + Nitrosobenzene
- ModelSEED rxn31961 (nitrosobenzene:NADP+ oxidoreductase; rxn879_m): NADPH + H+ + Nitrobenzol = H2O + NADP + Nitrosobenzene
- ModelSEED rxn31962 (nitrosobenzene:NADP+ oxidoreductase; rxn879_p): NADPH + H+ + Nitrobenzol = H2O + NADP + Nitrosobenzene
